Pathway figure: Up and down-regulated metabolic proteins in PANC-1 cells
Paper: Proteomic Analysis Reveals Warburg Effect and Anomalous Metabolism of Glutamine in Pancreatic Cancer Cells. Weidong Zhou, et al. J Proteome Res. ;11(2):554-563. PMC5564318, F3
Possible Homo sapiens genes, matched automatically to the figure's text: PGK2, ENO2, CS, FH

Caption: Schematic illustration of up and down-regulated metabolic proteins in PANC-1 cells. Several enzymes for Krebs cycle, oxidative phosphorylation, and fatty acid β-oxidation pathways were down-regulated (green arrow), and enzymes for pyruvate fermentation, pentose phosphate pathway, fatty acid synthesis, protein synthesis, purine synthesis, pyrimidine synthesis, and cholesterol synthesis were up-regulated (red arrow). Abbreviations: FBP, fructose-1,6-bisphosphatase; PFK, phosphofructokinase; PGK2, phosphoglycerate kinase 2; ENO2, enolase 2; PK, pyruvate kinase; LDH, L-lactate dehydrogenase; PDH, pyruvate dehydrogenase; A, aconitase; ICDH, isocitrate dehydrogenase; SCAL, succinate-CoA ligase; SDH, succinate dehydrogenase; FH, fumarate hydratase; MDH, malate dehydrogenase; GPDH, glucose-6-phosphate dehydrogenase; PGDH, phosphogluconate dehydrogenase; ATPCL, ATP citrate lyase; ACAAT, acetyl-Coenzyme A acetyltransferase; DHCR, 24-dehydrocholesterol reductase; G, glutaminase; GDH, glutamate dehydrogenase; GPRS, glutamyl-prolyl tRNA synthase; GCL, glutamate-cysteine ligase; GS, glutathione synthetase.
